Pathway: L-threonine biosynthesis
Organism: Bacillus cereus (strain AH187)

Class: Amino-acid biosynthesis

Sub-pathway: L-threonine from L-aspartate
Step 4 of 5: Homoserine kinase, gene thrB (BCAH187_A2075), UniProt B7HNB7, EC 2.7.1.39
  L-homoserine + ATP = O-phospho-L-homoserine + ADP + H(+) [RHEA:13985]
  Location: Cytoplasm
  Evidence for the pathway: by sequence model
